UNC9994
Type: synthetic organic

Targets:
1. D2 receptor [DRD2] (agonist, biased agonist; pKi 7.1; human; PMID 22025698)
2. D2 receptor [DRD2] (agonist, biased agonist; pEC50 8.2; human; PMID 22025698)